A drug

Properties
  Formula: C35H54N7O15. Gd
  Exact mass: 970.2919
  Mol weight: 970.09

Efficacy
  Diagnostic agent (MR imaging)

This drug is Gadopiclenol (JAN/USAN/INN).
KEGG drug D12435
Also called: Elucirem (TN)

Classification
  Anatomical Therapeutic Chemical (ATC) classification > V VARIOUS > V08 CONTRAST MEDIA > V08C MAGNETIC RESONANCE IMAGING CONTRAST MEDIA > V08CA Paramagnetic contrast media > V08CA12 Gadopiclenol
  New drug approvals in the USA [br08319.html] > New molecular entities and new therapeutic biological products
  New drug approvals in Europe [br08329.html] > European public assessment reports (EPAR) authorised medicine
  New drug approvals in the USA, Europe and Japan [br08328.html] > Approval dates by FDA, EMA and PMDA

Comment
  MR imaging agent
  ATC code: V08CA12
  Product: D12435<US>

Cross-references
  CAS: 933983-75-6
  PubChem: 497620848
